Schematic summarizing the effects of MIF on the canonical MAPK pathways
Activation of the JNK signalling pathway by macrophage migration inhibitory factor (MIF) and dependence on CXCR4 and CD74. Hongqi Lue, et al. Cell Signal. ;23(1):135-144. PMC3586206, S1

Schematic summarizing the effects of MIF on the canonical MAPK pathways. (A) MIF activates signalling through ERK1/2, whereas evidence for effects on the p38 pathway has been scarce. Both stimulatory and inhibitory effects of MIF on JNK signalling have been observed. (B) Rapid stimulation of the JNK pathway by exogenous MIF is dependent on CXCR4 and CD74.

Possible Homo sapiens genes, matched automatically to the figure's text: MIF, CXCR4, CD74
